A human disease entry

Genes:
  RBM28 (RNA binding motif protein 28)

Pathways:
  Ribosome biogenesis in eukaryotes (hsa03008)

This disease is Alopecia neurologic defects and endocrinopathy syndrome.
KEGG disease H00621
Also called: ANE syndrome
Category: Ribosomopathy

Alopecia neurological defects and endocrinopathy syndrome (ANE syndrome) is an autosomal recessive disease that is clinically heterogeneous. ANE syndrome patients display multiple signs including a varied amount of hair loss, mental retardation, progressive loss of motor ability beginning in the second decade of life, hypogonadism, central adrenal insufficiency, short stature, microcephaly, and several other skeletal and skin abnormalities. The syndrome is caused by decreased expression of the nucleolar protein RBM28, known to be required for biogenesis of the 60S subunit of the ribosome.

Cross-references:
  MeSH: C567425
  OMIM: 612079

References:
  Nousbeck J et al. Alopecia, neurological defects, and endocrinopathy syndrome caused by decreased expression of RBM28, a nucleolar protein associated with ribosome biogenesis. Am J Hum Genet 82:1114-21 (2008) doi:10.1016/j.ajhg.2008.03.014
  Spiegel R et al. ANE syndrome caused by mutated RBM28 gene: a novel etiology of combined pituitary hormone deficiency. Eur J Endocrinol 162:1021-5 (2010) doi:10.1530/EJE-10-0077
  Freed EF et al. When ribosomes go bad: diseases of ribosome biogenesis. Mol Biosyst 6:481-93 (2010) doi:10.1039/b919670f
